A KEGG ortholog group

## Pathways
beta-Lactam resistance (map01501)

## Functional classification
KEGG Orthology (KO) > Brite Hierarchies > Protein families: signaling and cellular processes > Antimicrobial resistance genes
Enzymes > 3. Hydrolases > 3.5  Acting on carbon-nitrogen bonds, other than peptide bonds > 3.5.2  In cyclic amides > 3.5.2.6  beta-lactamase
Antimicrobial resistance genes > Gene variants > beta-Lactamase genes > Class D [MT]
Antimicrobial resistance: KEGG signatures [br01600.html] > Signature KOs for antimicrobial resistance

This ortholog is beta-lactamase class D OXA-42.
KEGG ortholog K19209
Symbol: blaOXA-42
EC: 3.5.2.6

## Cross-references
COG: COG2602
GO: 0008800 0008658

## References
Niumsup P and Wuthiekanun V. Cloning of the class D beta-lactamase gene from Burkholderia pseudomallei and studies on its expression in ceftazidime-susceptible and -resistant strains. J Antimicrob Chemother 50:445-55 (2002) doi:10.1093/jac/dkf165
